A pathway curated in 786 organisms.

Members:
- Protein usg, 1 protein

Sub-pathway: L-tryptophan from chorismate
Step 1 of 5:
- Anthranilate synthase component 1 (EC 4.1.3.27), 57 proteins: chorismate + L-glutamine = anthranilate + pyruvate + L-glutamate + H(+)
- Anthranilate synthase component 2 (EC 4.1.3.27), 33 proteins: chorismate + L-glutamine = anthranilate + pyruvate + L-glutamate + H(+)
- Multifunctional tryptophan biosynthesis protein (EC 4.1.3.27, 4.1.1.48, 5.3.1.24), 12 proteins: N-(5-phospho-beta-D-ribosyl)anthranilate = 1-(2-carboxyphenylamino)-1-deoxy-D-ribulose 5-phosphate; 1-(2-carboxyphenylamino)-1-deoxy-D-ribulose 5-phosphate + H(+) = (1S,2R)-1-C-(indol-3-yl)glycerol 3-phosphate + CO2 + H2O; chorismate + L-glutamine = anthranilate + pyruvate + L-glutamate + H(+)
- Anthranilate synthase alpha subunit 1, chloroplastic (EC 4.1.3.27), 3 proteins: chorismate + L-glutamine = anthranilate + pyruvate + L-glutamate + H(+)
- Bifunctional protein TrpGD (EC 4.1.3.27, 2.4.2.18), 3 proteins: chorismate + L-glutamine = anthranilate + pyruvate + L-glutamate + H(+); N-(5-phospho-beta-D-ribosyl)anthranilate + diphosphate = 5-phospho-alpha-D-ribose 1-diphosphate + anthranilate
- Anthranilate synthase alpha subunit 2, chloroplastic (EC 4.1.3.27), 2 proteins: chorismate + L-glutamine = anthranilate + pyruvate + L-glutamate + H(+)
- Anthranilate synthase beta subunit 1, chloroplastic (EC 4.1.3.27), 2 proteins: chorismate + L-glutamine = anthranilate + pyruvate + L-glutamate + H(+)
- Anthranilate synthase beta subunit 2, chloroplastic (EC 4.1.3.27), 2 proteins: chorismate + L-glutamine = anthranilate + pyruvate + L-glutamate + H(+)
- Anthranilate synthase (EC 4.1.3.27), 2 proteins: chorismate + L-glutamine = anthranilate + pyruvate + L-glutamate + H(+)
- Anthranilate synthase component 1 1 (EC 4.1.3.27), 2 proteins: chorismate + L-glutamine = anthranilate + pyruvate + L-glutamate + H(+)
- Anthranilate synthase component 1 2 (EC 4.1.3.27), 2 proteins: chorismate + L-glutamine = anthranilate + pyruvate + L-glutamate + H(+)
- Anthranilate synthase component II (EC 4.1.3.27), 2 proteins: chorismate + L-glutamine = anthranilate + pyruvate + L-glutamate + H(+)
- Multifunctional tryptophan biosynthesis protein (EC 4.1.3.27, 4.1.1.48), 2 proteins: chorismate + L-glutamine = anthranilate + pyruvate + L-glutamate + H(+); 1-(2-carboxyphenylamino)-1-deoxy-D-ribulose 5-phosphate + H(+) = (1S,2R)-1-C-(indol-3-yl)glycerol 3-phosphate + CO2 + H2O
- Aminodeoxychorismate/anthranilate synthase component 2 (EC 2.6.1.85, 4.1.3.27), 1 protein: chorismate + L-glutamine = anthranilate + pyruvate + L-glutamate + H(+); chorismate + L-glutamine = 4-amino-4-deoxychorismate + L-glutamate
- Anthranilate synthase component I-like protein (EC 4.1.3.27), 1 protein: chorismate + L-glutamine = anthranilate + pyruvate + L-glutamate + H(+)
- Putative anthranilate synthase component II (EC 4.1.3.27), 1 protein: chorismate + L-glutamine = anthranilate + pyruvate + L-glutamate + H(+)
- Anthranilate synthase component 1 3 (EC 4.1.3.27), 1 protein: chorismate + L-glutamine = anthranilate + pyruvate + L-glutamate + H(+)
- Probable anthranilate synthase component 1 (EC 4.1.3.27), 1 protein: chorismate + L-glutamine = anthranilate + pyruvate + L-glutamate + H(+)
- Anthranilate synthase component II (EC 4.1.3.27, 2.4.2.18), 1 protein: chorismate + L-glutamine = anthranilate + pyruvate + L-glutamate + H(+); N-(5-phospho-beta-D-ribosyl)anthranilate + diphosphate = 5-phospho-alpha-D-ribose 1-diphosphate + anthranilate
Step 2 of 5:
- Anthranilate phosphoribosyltransferase (EC 2.4.2.18), 561 proteins: N-(5-phospho-beta-D-ribosyl)anthranilate + diphosphate = 5-phospho-alpha-D-ribose 1-diphosphate + anthranilate
- Anthranilate phosphoribosyltransferase 1 (EC 2.4.2.18), 3 proteins: N-(5-phospho-beta-D-ribosyl)anthranilate + diphosphate = 5-phospho-alpha-D-ribose 1-diphosphate + anthranilate
- Anthranilate phosphoribosyltransferase 2 (EC 2.4.2.18), 3 proteins: N-(5-phospho-beta-D-ribosyl)anthranilate + diphosphate = 5-phospho-alpha-D-ribose 1-diphosphate + anthranilate
- Bifunctional protein TrpGD (EC 4.1.3.27, 2.4.2.18), 3 proteins: chorismate + L-glutamine = anthranilate + pyruvate + L-glutamate + H(+); N-(5-phospho-beta-D-ribosyl)anthranilate + diphosphate = 5-phospho-alpha-D-ribose 1-diphosphate + anthranilate
- Anthranilate phosphoribosyltransferase, chloroplastic (EC 2.4.2.18), 1 protein: N-(5-phospho-beta-D-ribosyl)anthranilate + diphosphate = 5-phospho-alpha-D-ribose 1-diphosphate + anthranilate
- Tryptophan biosynthesis protein TrpCD (EC 4.1.1.48, 2.4.2.18), 1 protein: 1-(2-carboxyphenylamino)-1-deoxy-D-ribulose 5-phosphate + H(+) = (1S,2R)-1-C-(indol-3-yl)glycerol 3-phosphate + CO2 + H2O; N-(5-phospho-beta-D-ribosyl)anthranilate + diphosphate = 5-phospho-alpha-D-ribose 1-diphosphate + anthranilate
- Anthranilate synthase component II (EC 4.1.3.27, 2.4.2.18), 1 protein: chorismate + L-glutamine = anthranilate + pyruvate + L-glutamate + H(+); N-(5-phospho-beta-D-ribosyl)anthranilate + diphosphate = 5-phospho-alpha-D-ribose 1-diphosphate + anthranilate
Step 3 of 5:
- N-(5'-phosphoribosyl)anthranilate isomerase (EC 5.3.1.24), 313 proteins: N-(5-phospho-beta-D-ribosyl)anthranilate = 1-(2-carboxyphenylamino)-1-deoxy-D-ribulose 5-phosphate
- Phosphoribosyl isomerase A (EC 5.3.1.16, 5.3.1.24), 18 proteins: 1-(5-phospho-beta-D-ribosyl)-5-[(5-phospho-beta-D-ribosylamino)methylideneamino]imidazole-4-carboxamide = 5-[(5-phospho-1-deoxy-D-ribulos-1-ylimino)methylamino]-1-(5-phospho-beta-D-ribosyl)imidazole-4-carboxamide; N-(5-phospho-beta-D-ribosyl)anthranilate = 1-(2-carboxyphenylamino)-1-deoxy-D-ribulose 5-phosphate
- Tryptophan biosynthesis protein TrpCF (EC 4.1.1.48, 5.3.1.24), 17 proteins: N-(5-phospho-beta-D-ribosyl)anthranilate = 1-(2-carboxyphenylamino)-1-deoxy-D-ribulose 5-phosphate; 1-(2-carboxyphenylamino)-1-deoxy-D-ribulose 5-phosphate + H(+) = (1S,2R)-1-C-(indol-3-yl)glycerol 3-phosphate + CO2 + H2O
- Multifunctional tryptophan biosynthesis protein (EC 4.1.3.27, 4.1.1.48, 5.3.1.24), 12 proteins: N-(5-phospho-beta-D-ribosyl)anthranilate = 1-(2-carboxyphenylamino)-1-deoxy-D-ribulose 5-phosphate; 1-(2-carboxyphenylamino)-1-deoxy-D-ribulose 5-phosphate + H(+) = (1S,2R)-1-C-(indol-3-yl)glycerol 3-phosphate + CO2 + H2O; chorismate + L-glutamine = anthranilate + pyruvate + L-glutamate + H(+)
- N-(5'-phosphoribosyl)anthranilate isomerase 1, chloroplastic (EC 5.3.1.24), 1 protein: N-(5-phospho-beta-D-ribosyl)anthranilate = 1-(2-carboxyphenylamino)-1-deoxy-D-ribulose 5-phosphate
- N-(5'-phosphoribosyl)anthranilate isomerase 2, chloroplastic (EC 5.3.1.24), 1 protein: N-(5-phospho-beta-D-ribosyl)anthranilate = 1-(2-carboxyphenylamino)-1-deoxy-D-ribulose 5-phosphate
- N-(5'-phosphoribosyl)anthranilate isomerase 3, chloroplastic (EC 5.3.1.24), 1 protein: N-(5-phospho-beta-D-ribosyl)anthranilate = 1-(2-carboxyphenylamino)-1-deoxy-D-ribulose 5-phosphate
- N-(5'-phosphoribosyl)anthranilate isomerase 1 (EC 5.3.1.24), 1 protein: N-(5-phospho-beta-D-ribosyl)anthranilate = 1-(2-carboxyphenylamino)-1-deoxy-D-ribulose 5-phosphate
- N-(5'-phosphoribosyl)anthranilate isomerase 2 (EC 5.3.1.24), 1 protein: N-(5-phospho-beta-D-ribosyl)anthranilate = 1-(2-carboxyphenylamino)-1-deoxy-D-ribulose 5-phosphate
- Tryptophan biosynthesis protein TRP1 (EC 4.1.1.48, 5.3.1.24), 1 protein: N-(5-phospho-beta-D-ribosyl)anthranilate = 1-(2-carboxyphenylamino)-1-deoxy-D-ribulose 5-phosphate; 1-(2-carboxyphenylamino)-1-deoxy-D-ribulose 5-phosphate + H(+) = (1S,2R)-1-C-(indol-3-yl)glycerol 3-phosphate + CO2 + H2O
Step 4 of 5:
- Indole-3-glycerol phosphate synthase (EC 4.1.1.48), 369 proteins: 1-(2-carboxyphenylamino)-1-deoxy-D-ribulose 5-phosphate + H(+) = (1S,2R)-1-C-(indol-3-yl)glycerol 3-phosphate + CO2 + H2O
- Tryptophan biosynthesis protein TrpCF (EC 4.1.1.48, 5.3.1.24), 17 proteins: N-(5-phospho-beta-D-ribosyl)anthranilate = 1-(2-carboxyphenylamino)-1-deoxy-D-ribulose 5-phosphate; 1-(2-carboxyphenylamino)-1-deoxy-D-ribulose 5-phosphate + H(+) = (1S,2R)-1-C-(indol-3-yl)glycerol 3-phosphate + CO2 + H2O
- Multifunctional tryptophan biosynthesis protein (EC 4.1.3.27, 4.1.1.48, 5.3.1.24), 12 proteins: N-(5-phospho-beta-D-ribosyl)anthranilate = 1-(2-carboxyphenylamino)-1-deoxy-D-ribulose 5-phosphate; 1-(2-carboxyphenylamino)-1-deoxy-D-ribulose 5-phosphate + H(+) = (1S,2R)-1-C-(indol-3-yl)glycerol 3-phosphate + CO2 + H2O; chorismate + L-glutamine = anthranilate + pyruvate + L-glutamate + H(+)
- Indole-3-glycerol phosphate synthase 1 (EC 4.1.1.48), 2 proteins: 1-(2-carboxyphenylamino)-1-deoxy-D-ribulose 5-phosphate + H(+) = (1S,2R)-1-C-(indol-3-yl)glycerol 3-phosphate + CO2 + H2O
- Indole-3-glycerol phosphate synthase 2 (EC 4.1.1.48), 2 proteins: 1-(2-carboxyphenylamino)-1-deoxy-D-ribulose 5-phosphate + H(+) = (1S,2R)-1-C-(indol-3-yl)glycerol 3-phosphate + CO2 + H2O
- Multifunctional tryptophan biosynthesis protein (EC 4.1.3.27, 4.1.1.48), 2 proteins: chorismate + L-glutamine = anthranilate + pyruvate + L-glutamate + H(+); 1-(2-carboxyphenylamino)-1-deoxy-D-ribulose 5-phosphate + H(+) = (1S,2R)-1-C-(indol-3-yl)glycerol 3-phosphate + CO2 + H2O
- Indole-3-glycerol phosphate synthase, chloroplastic (EC 4.1.1.48), 1 protein: 1-(2-carboxyphenylamino)-1-deoxy-D-ribulose 5-phosphate + H(+) = (1S,2R)-1-C-(indol-3-yl)glycerol 3-phosphate + CO2 + H2O
- Tryptophan biosynthesis protein TrpCD (EC 4.1.1.48, 2.4.2.18), 1 protein: 1-(2-carboxyphenylamino)-1-deoxy-D-ribulose 5-phosphate + H(+) = (1S,2R)-1-C-(indol-3-yl)glycerol 3-phosphate + CO2 + H2O; N-(5-phospho-beta-D-ribosyl)anthranilate + diphosphate = 5-phospho-alpha-D-ribose 1-diphosphate + anthranilate
- Tryptophan biosynthesis protein TRP1 (EC 4.1.1.48, 5.3.1.24), 1 protein: N-(5-phospho-beta-D-ribosyl)anthranilate = 1-(2-carboxyphenylamino)-1-deoxy-D-ribulose 5-phosphate; 1-(2-carboxyphenylamino)-1-deoxy-D-ribulose 5-phosphate + H(+) = (1S,2R)-1-C-(indol-3-yl)glycerol 3-phosphate + CO2 + H2O
Step 5 of 5:
- Tryptophan synthase alpha chain (EC 4.2.1.20), 543 proteins: (1S,2R)-1-C-(indol-3-yl)glycerol 3-phosphate + L-serine = D-glyceraldehyde 3-phosphate + L-tryptophan + H2O
- Tryptophan synthase beta chain (EC 4.2.1.20), 411 proteins: (1S,2R)-1-C-(indol-3-yl)glycerol 3-phosphate + L-serine = D-glyceraldehyde 3-phosphate + L-tryptophan + H2O
- Tryptophan synthase beta chain 1 (EC 4.2.1.20), 18 proteins: (1S,2R)-1-C-(indol-3-yl)glycerol 3-phosphate + L-serine = D-glyceraldehyde 3-phosphate + L-tryptophan + H2O
- Tryptophan synthase beta chain 2 (EC 4.2.1.20), 18 proteins: (1S,2R)-1-C-(indol-3-yl)glycerol 3-phosphate + L-serine = D-glyceraldehyde 3-phosphate + L-tryptophan + H2O
- Tryptophan synthase (EC 4.2.1.20), 5 proteins: (1S,2R)-1-C-(indol-3-yl)glycerol 3-phosphate + L-serine = D-glyceraldehyde 3-phosphate + L-tryptophan + H2O
- Tryptophan synthase beta chain 2, chloroplastic (EC 4.2.1.20), 3 proteins: (1S,2R)-1-C-(indol-3-yl)glycerol 3-phosphate + L-serine = D-glyceraldehyde 3-phosphate + L-tryptophan + H2O
- Tryptophan synthase alpha chain (EC 4.2.1.20, 4.1.2.8), 1 protein: (1S,2R)-1-C-(indol-3-yl)glycerol 3-phosphate + L-serine = D-glyceraldehyde 3-phosphate + L-tryptophan + H2O; (1S,2R)-1-C-(indol-3-yl)glycerol 3-phosphate = indole + D-glyceraldehyde 3-phosphate
- Tryptophan synthase alpha chain, chloroplastic (EC 4.2.1.20, 4.1.2.8), 1 protein: (1S,2R)-1-C-(indol-3-yl)glycerol 3-phosphate + L-serine = D-glyceraldehyde 3-phosphate + L-tryptophan + H2O; (1S,2R)-1-C-(indol-3-yl)glycerol 3-phosphate = indole + D-glyceraldehyde 3-phosphate
- Tryptophan synthase beta chain 1, chloroplastic (EC 4.2.1.20), 1 protein: (1S,2R)-1-C-(indol-3-yl)glycerol 3-phosphate + L-serine = D-glyceraldehyde 3-phosphate + L-tryptophan + H2O
- Indole-3-glycerol phosphate lyase, chloroplastic (EC 4.1.2.8, 4.2.1.20), 1 protein: (1S,2R)-1-C-(indol-3-yl)glycerol 3-phosphate = indole + D-glyceraldehyde 3-phosphate; (1S,2R)-1-C-(indol-3-yl)glycerol 3-phosphate + L-serine = D-glyceraldehyde 3-phosphate + L-tryptophan + H2O

Pathway: L-tryptophan biosynthesis (amino-acid biosynthesis).
